Text mining of the figure suggests these Homo sapiens genes: TLR4, CD14, SIGIRR, IRAK2, TOLLIP, JUN, FOS, IL4

Caption: Modulation of toll-like receptor 4 (TLR4) signaling pathway by Lactobacillus casei OLL2768, Bifidobacterium adolescentis MCC-75, and Bifidobacterium adolescentis ATCC15705 in bovine intestinal epithelial epitheliocytes (BIE cells). Anti-inflammatory immunobiotic strains up-regulate the expression of TLR negative regulators, reduce the activation phosphatidylinositol 3-kinase (PI3K), mitogen-activated protein kinase (MAPK), and nuclear factor κB (NF-κB) pathways; and diminish the production of inflammatory mediators by BIE cells.
Paper: Regulation of Toll-Like Receptors-Mediated Inflammation by Immunobiotics in Bovine Intestinal Epitheliocytes: Role of Signaling Pathways and Negative Regulators. Julio Villena, et al. Front Immunol. 2014;5:421. PMC4151153, F2
Pathway figure: Toll-like receptor 4 (TLR4) signaling pathway by Lactobacillus casei OLL2768, Bifidobacterium adolescentis MCC-75, and Bifidobacterium adolescentis ATCC15705 in bovine intestinal epithelial epitheliocytes (BIE cells)
